docosahexaenoic acid
Type: metabolite

Targets:
- FFA1 receptor [FFAR1] (agonist, full agonist, family selective; pEC50 5.4-6.0; human; PMID 12496284, 12629551)
- K2P10.1 [KCNK10] (activator; human; PMID 10880510)
- Retinoid X receptor-α [Rxra] (agonist; mouse; PMID 10529898, 11690641)
- TRPA1 [Trpa1] (activator, activation, selective; pEC50 4.4; rat; This compound has similar activity at human and mouse TRPA1; PMID 22723860)